Organism: Homo sapiens
Source: UbiBrowser, known E3 ligase substrates

Substrates (3):
- SUFU (SUFU negative regulator of hedgehog signaling): PMID 27234298
- BRIP1 (BRCA1 interacting DNA helicase 1): PMID 24658274
- BACH1 (BTB domain and CNC homolog 1): PMID 4306233

E3 family: F-box
E3 ubiquitin ligase: FBXL17 (F-box and leucine rich repeat protein 17)
